N6-L-threonylcarbamoyladenine37-tRNAs (cpd36095) in ModelSEED biochemistry

formula C15H17N6O14P2R2, charge -3; SMILES *OP(=O)([O-])OC[C@H]1O[C@@H](n2cnc3c(NC(=O)N[C@H](C(=O)[O-])[C@@H](C)O)ncnc32)[C@H](O)[C@@H]1OP(=O)([O-])O*

Synonyms: an N6-L-threonylcarbamoyladenine37 in tRNA

MetaCyc N6-L-threonylcarbamoyladenine37-tRNAs

Formed in:
- 16S-rRNA-adenine1408 + L-Threonylcarbamoyladenylate <=> AMP + H+ + N6-L-threonylcarbamoyladenine37-tRNAs (rxn46535, EC 2.3.1.234)
Consumed in:
- S-Adenosyl-L-methionine + N6-L-threonylcarbamoyladenine37-tRNAs <=> S-Adenosyl-homocysteine + H+ + N6-met-threonylcarbamoyl-A37-tRNAs (rxn42751)
- 2 S-Adenosyl-L-methionine + Donor-H2 + Sulfurated-Sulfur-Acceptors + N6-L-threonylcarbamoyladenine37-tRNAs <=> S-Adenosyl-homocysteine + L-Methionine + 2 H+ + 5'-Deoxyadenosine + Acceptor + Unsulfurated-Sulfur-Acceptors + 2-MT-N6-L-THR-carbamoyladenine37-tRNAs (rxn44273, EC 2.8.4.5)
- ATP + N6-L-threonylcarbamoyladenine37-tRNAs <=> ADP + Phosphate + H+ + Cyclic-N6-threonylcarbamoyl-A37-tRNAs (rxn48542)